A compound

Properties:
Formula: C7H5Cl2NO2
Exact mass: 204.9697
Mol weight: 206.02

Classification:
Pesticides > Obsolete pesticides > Herbicides > Benzoic acid herbicides

The compound described above: Chloramben
KEGG compound C19056

Cross-references:
CAS: 133-90-4
PubChem: 124489728
